Organism: Homo sapiens
Source: UniProt family, family

Members (3):
CERCAM, COLGALT1, COLGALT2

Category: Glycosyltransferase 25